Pathway figure: Whole Transcriptomic Analysis of Apigenin on TNFA Immuno-activated MDA-MB-231 Breast Cancer Cells
Paper: Whole Transcriptomic Analysis of Apigenin on TNFα Immuno-activated MDA-MB-231 Breast Cancer Cells. DAVID BAUER, et al. Cancer Genomics Proteomics. 2019 Nov-Dec;16(6):421-432. PMC6885362, F3
Possible Homo sapiens genes, matched automatically to the figure's text: RAC1, TNF, TOLLIP, TIRAP, IL6, FADD, ECT, LBP, CD14, TAB2, MIP, IRAK4, TRAF6, CD4, CD80, CTSK, CPO, IRF3, IL19, CD40, CD6

Caption: . Differential whole transcriptome assay where stars denote genes up-regulated by tumor necrosis factor-α (TNFα) (40 ng/ml) and downregulated by apigenin (40 μM). Official gene symbols were uploaded from the Database for Annotation, Visualization and Integrated Discovery (DAVID) v6.8 where annotation files representing pathways show significant changes to the KEGG pathway for Toll-like receptor pathways.
